MNXR165634: aldehyde dehydrogenase (quinone)

Reaction: an aldehyde (MNXM277) + a quinone (MNXM740099) + H2O (WATER) = a quinol (MNXM56807) + a carboxylate (MNXM739611)
Not balanced or not checked.
Compounds:
- an aldehyde (MNXM277; chebi:17478), CHO*, charge 0, SMILES [*]C=O
- a quinone (MNXM740099; chebi:132124), C6O2*4, charge 0, SMILES [*]C1=C([*])C(=O)C([*])=C([*])C1=O
- H2O (WATER; mnx:WATER), H2O, charge 0, SMILES [H]O[H]
- a quinol (MNXM56807; chebi:24646), C6H2O2*4, charge 0, SMILES [*]C1=C([*])C(O)=C([*])C([*])=C1O
- a carboxylate (MNXM739611; chebi:29067), CO2*, charge -1, SMILES [*]C(=O)[O-]
EC numbers: 1.2.5.2 (aldehyde dehydrogenase (quinone))

The same reaction in each source database:
- Rhea 13881: an aldehyde + a quinone + H2O = a quinol + a carboxylate + H(+)
